MNXR116219: R364-RXN.c

Reaction: 2 NAD(P) + 4-hydroxylaminobenzoate + H2O = 2 NAD(P)H + 4-nitrobenzoate
Not balanced or not checked.
Compounds:
- NAD(P) (MNXM137; metacycM:NAD-P-OR-NOP), C21H25N7O14P2*, charge -1, SMILES [*]O[C@@H]1[C@H](O)[C@@H](COP(=O)([O-])OP(=O)([O-])OC[C@H]2O[C@@H]([N+]3=CC=CC(C(N)=O)=C3)[C@H](O)[C@@H]2O)O[C@H]1N1C=NC2=C(N)N=CN=C21
- 4-hydroxylaminobenzoate (MNXM6886; chebi:231457), C7H6NO3, charge -1, SMILES O=C([O-])C1=CC=C(NO)C=C1
- H2O (WATER; mnx:WATER), H2O, charge 0, SMILES [H]O[H]
- NAD(P)H (MNXM162231; metacycM:NADH-P-OR-NOP), C21H26N7O14P2*, charge -2, SMILES [*]O[C@@H]1[C@H](O)[C@@H](COP(=O)([O-])OP(=O)([O-])OC[C@H]2O[C@@H](N3C=CCC(C(N)=O)=C3)[C@H](O)[C@@H]2O)O[C@H]1N1C=NC2=C1N=CN=C2N
- 4-nitrobenzoate (MNXM8152; chebi:142863), C7H4NO4, charge -1, SMILES O=C([O-])C1=CC=C([N+](=O)[O-])C=C1
EC numbers: 1.7.1; 1.7.1.-

The same reaction in each source database:
- MetaCyc R364-RXN: 4-nitrobenzoate + 2 NAD(P)H + 2 H+ => 4-hydroxylaminobenzoate + H2O + 2 NAD(P)+
- ModelSEED rxn20714 (R364-RXN.c): 2 H+ + 4-Nitrobenzoic acid + 2 NADH-P-OR-NOP = H2O + 4-hydroxylaminobenzoate + 2 NAD-P-OR-NOP
